Ancriviroc
Homo sapiens, Comparative Toxicogenomics Database, MeSH C438583

Interactions in context:
- Ancriviroc inhibits the reaction [CCL3 protein binds to CCR5 protein] (PMID 15644495)
- CYP2C9 protein affects the metabolism of Ancriviroc (PMID 16012074)
- CYP2C9 protein results in decreased ethylation of Ancriviroc (PMID 16012074)
- CYP3A4 protein affects the metabolism of Ancriviroc (PMID 16012074)
- CYP3A4 protein results in decreased ethylation of Ancriviroc (PMID 16012074)

Effects on cell and tissue processes:
- Ancriviroc inhibits the reaction [CCL5 protein results in increased positive regulation of cytosolic calcium ion concentration], in HEK293 Cells (PMID 15644495)
